Organism: Escherichia coli O157:H7 (strain EC4115 / EHEC)

Sub-pathway: L-lactaldehyde and glycerone phosphate from L-fucose
Step 1 of 3: L-fucose isomerase, gene fucI (ECH74115_4066), UniProt B5Z4C2, EC 5.3.1.25
  L-fucose = L-fuculose [RHEA:17233]
  Cofactors: Mn(2+)
  Location: Cytoplasm
  Function: Converts the aldose L-fucose into the corresponding ketose L-fuculose.
  Evidence for the pathway: by sequence model

Pathway: L-fucose degradation (carbohydrate degradation) in Escherichia coli O157:H7 (strain EC4115 / EHEC).
